mt-Tm (MGI:MGI:102480)
GO-CAM causal activity model. Organism: Mus musculus.

Annotated activities:
- mt-Tm acts causally upstream of or within translational elongation [PMID 7332926]
- mt-Tm has triplet codon-amino acid adaptor activity [PMID 7332926]
Other statements:
- mt-Tm (located in mitochondrion) [PMID 7332926]